MNXR131999: deoxyguanosine kinase

Reaction: CTP (MNXM1103718) + 2'-deoxyguanosine (MNXM647) = CDP + dGMP (MNXM736654)
Not balanced or not checked.
Compounds:
- CTP (MNXM1103718; chebi:37563), C9H12N3O14P3, charge -4, SMILES NC1=NC(=O)N([C@@H]2O[C@H](COP(=O)([O-])OP(=O)([O-])OP(=O)([O-])[O-])[C@@H](O)[C@H]2O)C=C1
- 2'-deoxyguanosine (MNXM647; chebi:17172), C10H13N5O4, charge 0, SMILES NC1=NC2=C(N=CN2[C@H]2C[C@H](O)[C@@H](CO)O2)C(=O)N1
- CDP (named as in the source reaction)
- dGMP (MNXM736654; chebi:57673), C10H12N5O7P, charge -2, SMILES NC1=NC2=C(N=CN2[C@H]2C[C@H](O)[C@@H](COP(=O)([O-])[O-])O2)C(=O)N1
EC numbers: 2.7.1.113 (deoxyguanosine kinase)

The same reaction in each source database:
- SABIO-RK 13384: CTP + Deoxyguanosine = dGMP + CDP
